MNXR152646: 3-hydroxypimeloyl-CoA:NAD+ oxidoreductase

Reaction: NADH + H(+) + 3-oxo-6-carboxyhexanoyl-CoA = 3-hydroxy-6-carboxyhexanoyl-CoA + NAD(+)
Mass and charge balanced.
Compounds:
- NADH (MNXM10; chebi:57945), C21H27N7O14P2, charge -2, SMILES NC(=O)C1=CN([C@@H]2O[C@H](COP(=O)([O-])OP(=O)([O-])OC[C@H]3O[C@@H](N4C=NC5=C4N=CN=C5N)[C@H](O)[C@@H]3O)[C@@H](O)[C@H]2O)C=CC1
- H(+) (MNXM1; mnx:PROTON), H, charge 1, SMILES [H+]
- 3-oxo-6-carboxyhexanoyl-CoA (MNXM2941; chebi:57350), C28H39N7O20P3S, charge -5, SMILES CC(C)(COP(=O)([O-])OP(=O)([O-])OC[C@H]1O[C@@H](N2C=NC3=C2N=CN=C3N)[C@H](O)[C@@H]1OP(=O)([O-])[O-])[C@@H](O)C(=O)NCCC(=O)NCCSC(=O)CC(=O)CCCC(=O)[O-]
- 3-hydroxy-6-carboxyhexanoyl-CoA (MNXM732602; chebi:57343), C28H41N7O20P3S, charge -5, SMILES CC(C)(COP(=O)([O-])OP(=O)([O-])OC[C@H]1O[C@@H](N2C=NC3=C2N=CN=C3N)[C@H](O)[C@@H]1OP(=O)([O-])[O-])[C@@H](O)C(=O)NCCC(=O)NCCSC(=O)CC(O)CCCC(=O)[O-]
- NAD(+) (MNXM8; chebi:57540), C21H26N7O14P2, charge -1, SMILES NC(=O)C1=CC=C[N+]([C@@H]2O[C@H](COP(=O)([O-])OP(=O)([O-])OC[C@H]3O[C@@H](N4C=NC5=C4N=CN=C5N)[C@H](O)[C@@H]3O)[C@@H](O)[C@H]2O)=C1
EC numbers: 1.1.1.259 (3-hydroxypimeloyl-CoA dehydrogenase); 1.1.1.35 (3-hydroxyacyl-CoA dehydrogenase)

The same reaction in each source database:
- KEGG R05305 (3-hydroxypimeloyl-CoA:NAD+ oxidoreductase): 3-Hydroxypimeloyl-CoA + NAD+ <=> 3-Oxopimeloyl-CoA + NADH + H+
- MetaCyc 1.1.1.259-RXN: 3-hydroxypimeloyl-CoA + NAD+ <=> H+ + NADH + 3-oxopimeloyl-CoA
- Rhea 11168: 3-hydroxy-6-carboxyhexanoyl-CoA + NAD(+) = 3-oxo-6-carboxyhexanoyl-CoA + NADH + H(+)
- ModelSEED rxn03617 (3-hydroxypimeloyl-CoA:NAD+ oxidoreductase; 3-hydroxypimeloyl-CoA dehydrogenase; 3-hydroxypimeloyl-coa dehydrogenase; R05305): NAD + 3-Hydroxypimelyl-CoA = NADH + H+ + 3-Ketopimelyl-CoA
